Drug: Phenylmercuric nitrate (NF)
KEGG drug D05465

Properties
Formula: C6H5HgNO3
Exact mass: 340.9976
Mol weight: 339.70

Efficacy
Antibacterial

Classification
Anatomical Therapeutic Chemical (ATC) classification > D DERMATOLOGICALS > D09 MEDICATED DRESSINGS > D09A MEDICATED DRESSINGS > D09AA Medicated dressings with antiinfectives > D09AA04 Phenylmercuric nitrate

Comment
ATC code: D09AA04

Cross-references
CAS: 55-68-5
PubChem: 47207134
J-GLOBAL: J96.098E
